Pathway: isopentenyl diphosphate biosynthesis via DXP pathway
Organism: Chlamydia trachomatis serovar D (strain ATCC VR-885 / DSM 19411 / UW-3/Cx)

Class: Isoprenoid biosynthesis

Sub-pathway: isopentenyl diphosphate from 1-deoxy-D-xylulose 5-phosphate
Step 1 of 6: 1-deoxy-D-xylulose 5-phosphate reductoisomerase, gene dxr (CT_071), UniProt O84074, EC 1.1.1.267
  1-deoxy-D-xylulose 5-phosphate + NADPH + H(+) => 2-C-methyl-D-erythritol 4-phosphate + NADP(+) [RHEA:13717]
  Cofactors: Mg(2+), Mn(2+)
  Function: Catalyzes the NADPH-dependent rearrangement and reduction of 1-deoxy-D-xylulose-5-phosphate (DXP) to 2-C-methyl-D-erythritol 4-phosphate (MEP).
  Evidence for the pathway: by sequence model
Step 2 of 6: 2-C-methyl-D-erythritol 4-phosphate cytidylyltransferase, gene ispD (CT_462), UniProt O84468, EC 2.7.7.60
  2-C-methyl-D-erythritol 4-phosphate + CTP + H(+) = 4-CDP-2-C-methyl-D-erythritol + diphosphate [RHEA:13429]
  Evidence for the pathway: by sequence model
Step 3 of 6: 4-diphosphocytidyl-2-C-methyl-D-erythritol kinase, gene ispE (CT_804), UniProt O84810, EC 2.7.1.148
  4-CDP-2-C-methyl-D-erythritol + ATP = 4-CDP-2-C-methyl-D-erythritol 2-phosphate + ADP + H(+) [RHEA:18437]
  Evidence for the pathway: by sequence model
Step 4 of 6: 2-C-methyl-D-erythritol 2,4-cyclodiphosphate synthase, gene ispF (CT_434), UniProt O84441, EC 4.6.1.12
  4-CDP-2-C-methyl-D-erythritol 2-phosphate = 2-C-methyl-D-erythritol 2,4-cyclic diphosphate + CMP [RHEA:23864]
  Cofactors: a divalent metal cation
  Function: Involved in the biosynthesis of isopentenyl diphosphate (IPP) and dimethylallyl diphosphate (DMAPP), two major building blocks of isoprenoid compounds. Catalyzes the conversion of 4-diphosphocytidyl-2-C-methyl-D-erythritol 2-phosphate (CDP-ME2P) to 2-C-methyl-D-erythritol 2,4-cyclodiphosphate (ME-CPP) with a corresponding release of cytidine 5-monophosphate (CMP).
  Evidence for the pathway: by sequence model
Step 5 of 6: 4-hydroxy-3-methylbut-2-en-1-yl diphosphate synthase (flavodoxin), gene ispG (CT_057), UniProt O84060, EC 1.17.7.3
  (2E)-4-hydroxy-3-methylbut-2-enyl diphosphate + oxidized [flavodoxin] + H2O + 2 H(+) = 2-C-methyl-D-erythritol 2,4-cyclic diphosphate + reduced [flavodoxin] [RHEA:43604]
  Cofactors: [4Fe-4S] cluster
  Evidence for the pathway: by sequence model
Step 6 of 6: 4-hydroxy-3-methylbut-2-enyl diphosphate reductase, gene ispH (CT_859), UniProt O84867, EC 1.17.7.4
  isopentenyl diphosphate + 2 oxidized [2Fe-2S]-[ferredoxin] + H2O = (2E)-4-hydroxy-3-methylbut-2-enyl diphosphate + 2 reduced [2Fe-2S]-[ferredoxin] + 2 H(+) [RHEA:24488]
  dimethylallyl diphosphate + 2 oxidized [2Fe-2S]-[ferredoxin] + H2O = (2E)-4-hydroxy-3-methylbut-2-enyl diphosphate + 2 reduced [2Fe-2S]-[ferredoxin] + 2 H(+) [RHEA:24825]
  Cofactors: [4Fe-4S] cluster
  Function: Catalyzes the conversion of 1-hydroxy-2-methyl-2-(E)-butenyl 4-diphosphate (HMBPP) into a mixture of isopentenyl diphosphate (IPP) and dimethylallyl diphosphate (DMAPP). Acts in the terminal step of the DOXP/MEP pathway for isoprenoid precursor biosynthesis.
  Evidence for the pathway: by sequence model
